Reactions with no subsystem in Dolosigranulum pigrum (part 3 of 7)
Subsystem of iDPM21RW: Model of Dolosigranulum pigrum 83VPs KB5 (BioModels MODEL2012220003), a genome-scale metabolic model of Dolosigranulum pigrum. It holds 1032 reactions and 418 genes.

278. 2-acyl-glycerophospho-glycerol acyltransferase (n-C16:0)
   2-Acyl-sn-glycero-3-phosphoglycerol (n-C16:0) + ATP + Hexadecanoate (n-C16:0) => AMP + Phosphatidylglycerol (dihexadecanoyl, n-C16:0) + Diphosphate  (cytosol)

279. Phosphatidylglycerol transport via ABC system (n-C16:0, periplasm)
   ATP [cytosol] + H2O [cytosol] + Phosphatidylglycerol (dihexadecanoyl, n-C16:0) [cytosol] => ADP [cytosol] + H+ [cytosol] + Phosphate [cytosol] + Phosphatidylglycerol (dihexadecanoyl, n-C16:0) [periplasm]
   Genes: WP_143333084.1 or WP_143333430.1

280. Lysophospholipase L2 (2-acylglycerophosphoglycerol, n-C16:0)
   2-Acyl-sn-glycero-3-phosphoglycerol (n-C16:0) + H2O => Glycerophosphoglycerol + H+ + Hexadecanoate (n-C16:0)  (cytosol)

281. Fatty-acid-CoA ligase (hexadecanoate transport via vectoral Co-A coupling)
   ATP [cytosol] + CoA [cytosol] + H+ [periplasm] + Hexadecanoate (n-C16:0) [periplasm] => AMP [cytosol] + H+ [cytosol] + Palmitoyl-CoA (n-C16:0CoA) [cytosol] + Diphosphate [cytosol]
   Genes: WP_112778780.1

282. Palmitoyl CoA desaturase  n C160CoA   n C161CoA, EC 1.14.19.1
   H+ + NADPH + O2 + Palmitoyl-CoA (n-C16:0CoA) => 2 H2O + Hexadecenoyl-CoA (n-C16:1CoA) + NADP+  (cytosol)

283. 3-cis-2-trans-enoyl-CoA isomerase, EC 5.3.3.8
   Hexadecenoyl-CoA (n-C16:1CoA) <=> Trans-Hexadec-2-enoyl-CoA  (cytosol)

284. Fatty-acid-CoA thioesterase (hexadecenoate)
   H2O + Hexadecenoyl-CoA (n-C16:1CoA) => CoA + H+ + Hexadecenoate (n-C16:1)  (cytosol)

285. 2-acyl-glycerophospho-ethanolamine acyltransferase (n-C16:1)
   2-Acyl-sn-glycero-3-phosphoethanolamine (n-C16:1) + ATP + Hexadecenoate (n-C16:1) => AMP + Phosphatidylethanolamine (dihexadec-9enoyl, n-C16:1) + Diphosphate  (cytosol)

286. Phosphatidylethanolamine transport via ABC system (n-C16:1, periplasm)
   ATP [cytosol] + H2O [cytosol] + Phosphatidylethanolamine (dihexadec-9enoyl, n-C16:1) [cytosol] => ADP [cytosol] + H+ [cytosol] + Phosphate [cytosol] + Phosphatidylethanolamine (dihexadec-9enoyl, n-C16:1) [periplasm]
   Genes: WP_143333084.1 or WP_143333430.1

287. Phospholipase A1 (phosphatidylethanolamine, n-C16:1) (periplasm)
   H2O + Phosphatidylethanolamine (dihexadec-9enoyl, n-C16:1) => 2-Acyl-sn-glycero-3-phosphoethanolamine (n-C16:1) + H+ + Hexadecenoate (n-C16:1)  (periplasm)

288. 2-Acyl-sn-glycero-3-phosphoethanolamine (n-C16:1) transporter via facilitated diffusion (periplasm)
   2-Acyl-sn-glycero-3-phosphoethanolamine (n-C16:1) [periplasm] => 2-Acyl-sn-glycero-3-phosphoethanolamine (n-C16:1) [cytosol]

289. Fatty-acid-CoA ligase (hexadecenoate transport via vectoral Co-A coupling)
   ATP [cytosol] + CoA [cytosol] + H+ [periplasm] + Hexadecenoate (n-C16:1) [periplasm] => AMP [cytosol] + H+ [cytosol] + Hexadecenoyl-CoA (n-C16:1CoA) [cytosol] + Diphosphate [cytosol]
   Genes: WP_112778780.1

290. Fatty acid  CoA ligase  hexadecenoate
   ATP + CoA + Hexadecenoate (n-C16:1) => AMP + Hexadecenoyl-CoA (n-C16:1CoA) + Diphosphate  (cytosol)
   Genes: WP_112778780.1

291. acetyl-CoA C-acetyltransferase
   ATP + 8 CoA + 6 FAD + 7 H2O + 7 NAD+ + Hexadecenoate (n-C16:1) => 8 Acetyl-CoA + AMP + 6 FADH2 + 7 H+ + 7 NADH + Diphosphate  (cytosol)
   Genes: WP_004636867.1

292. B-ketoacyl synthetase (octadecanoate), EC 2.3.1.41
   Acetyl-CoA + 23 H+ + 8 Malonyl-CoA + 16 NADPH => 8 CO2 + 9 CoA + 7 H2O + 16 NADP+ + Octadecanoate (n-C18:0)  (cytosol)
   Genes: (WP_112787914.1 and WP_143333037.1) or (WP_111951094.1 and WP_112779031.1 and WP_143333037.1)

293. 2-acyl-glycerophospho-glycerol acyltransferase (n-C18:0)
   2-Acyl-sn-glycero-3-phosphoglycerol (n-C18:0) + ATP + Octadecanoate (n-C18:0) => AMP + Phosphatidylglycerol (dioctadecanoyl, n-C18:0) + Diphosphate  (cytosol)

294. Phosphatidylglycerol transport via ABC system (n-C18:0, periplasm)
   ATP [cytosol] + H2O [cytosol] + Phosphatidylglycerol (dioctadecanoyl, n-C18:0) [cytosol] => ADP [cytosol] + H+ [cytosol] + Phosphate [cytosol] + Phosphatidylglycerol (dioctadecanoyl, n-C18:0) [periplasm]
   Genes: WP_143333084.1 or WP_143333430.1

295. Phospholipase A1 (phosphatidylglycerol, n-C18:0) (periplasm)
   H2O + Phosphatidylglycerol (dioctadecanoyl, n-C18:0) => 2-Acyl-sn-glycero-3-phosphoglycerol (n-C18:0) + H+ + Octadecanoate (n-C18:0)  (periplasm)

296. 2-Acyl-sn-glycero-3-phosphoglycerol (n-C18:0) transporter via facilitated diffusion (periplasm)
   2-Acyl-sn-glycero-3-phosphoglycerol (n-C18:0) [periplasm] => 2-Acyl-sn-glycero-3-phosphoglycerol (n-C18:0) [cytosol]

297. Fatty-acid-CoA ligase (octadecanoate transport via vectoral Co-A coupling)
   ATP [cytosol] + CoA [cytosol] + H+ [periplasm] + Octadecanoate (n-C18:0) [periplasm] => AMP [cytosol] + H+ [cytosol] + Diphosphate [cytosol] + Stearoyl-CoA (n-C18:0CoA) [cytosol]
   Genes: WP_112778780.1

298. Stearoyl CoA desaturase  n C180CoA   n C181CoA, EC 1.14.19.1
   H+ + NADPH + O2 + Stearoyl-CoA (n-C18:0CoA) => 2 H2O + NADP+ + Octadecenoyl-CoA (n-C18:1CoA)  (cytosol)

299. 3-cis-2-trans-enoyl-CoA isomerase, EC 5.3.3.8
   Octadecenoyl-CoA (n-C18:1CoA) <=> Trans-Octadec-2-enoyl-CoA  (cytosol)

300. 3-hydroxyacyl-CoA dehydratase (3-hydroxyoctadecanoyl-CoA), EC 4.2.1.134, 4.2.1.17
   (S)-3-Hydroxyoctadecanoyl-CoA <=> H2O + Trans-Octadec-2-enoyl-CoA  (cytosol)

301. Octadecanoate transport via proton symport
   H+ [periplasm] + Octadecanoate (n-C18:0) [periplasm] => H+ [cytosol] + Octadecanoate (n-C18:0) [cytosol]

302. FAS200
   3 H+ + Malonyl-CoA + 2 NADPH + Octadecanoate (n-C18:0) => CO2 + CoA + H2O + 2 NADP+ + Arachidic acid  (cytosol)

303. FASm220
   3 H+ + (S)-Methylmalonyl-CoA + 2 NADPH + Arachidic acid => CO2 + CoA + H2O + 2 NADP+ + Methyl behenic acid  (cytosol)

304. FASm240
   3 H+ + (S)-Methylmalonyl-CoA + 2 NADPH + Methyl behenic acid => CO2 + CoA + H2O + 2 NADP+ + Dimethyl lignoceric acid  (cytosol)

305. FASm260
   3 H+ + (S)-Methylmalonyl-CoA + 2 NADPH + Dimethyl lignoceric acid => CO2 + CoA + H2O + 2 NADP+ + Tri-methyl hexacosanoate  (cytosol)

306. FASm280
   3 H+ + (S)-Methylmalonyl-CoA + 2 NADPH + Tri-methyl hexacosanoate => CO2 + CoA + H2O + 2 NADP+ + Tetra-methyl octacosanoate  (cytosol)

307. PDIMAS
   2 H+ + 2 Tetra-methyl octacosanoate + Phthiocerol A => 2 H2O + Phthiocerol dimycocerosate A (Mtb)  (cytosol)

308. Pdima translocase
   Phthiocerol dimycocerosate A (Mtb) [cytosol] => Phthiocerol dimycocerosate A (Mtb) [extracellular space]

309. Fatty acid oxidation (octadecanoate)
   ATP + 9 CoA + 8 FAD + 8 H2O + 8 NAD+ + Octadecanoate (n-C18:0) => 9 Acetyl-CoA + AMP + 8 FADH2 + 8 H+ + 8 NADH + Diphosphate  (cytosol)
   Genes: WP_004636867.1

310. B-ketoacyl synthetase (n-C18:1)
   Acetyl-CoA + 22 H+ + 8 Malonyl-CoA + 15 NADPH => 8 CO2 + 9 CoA + 7 H2O + 15 NADP+ + Octadecenoate (n-C18:1)  (cytosol)
   Genes: (WP_112787914.1 and WP_143333037.1) or (WP_111951094.1 and WP_112779031.1 and WP_143333037.1)

311. Fatty acid  CoA ligase  octadecenoate
   ATP + CoA + Octadecenoate (n-C18:1) => AMP + Octadecenoyl-CoA (n-C18:1CoA) + Diphosphate  (cytosol)
   Genes: WP_112778780.1

312. acetyl-CoA C-acetyltransferase
   ATP + 9 CoA + 7 FAD + 8 H2O + 8 NAD+ + Octadecenoate (n-C18:1) => 9 Acetyl-CoA + AMP + 7 FADH2 + 8 H+ + 8 NADH + Diphosphate  (cytosol)
   Genes: WP_004636867.1

313. B-ketoacyl synthetase (n-C14:0), EC 2.3.1.41
   Acetyl-CoA + 17 H+ + 6 Malonyl-CoA + 12 NADPH => 6 CO2 + 7 CoA + 5 H2O + 12 NADP+ + Tetradecanoate (n-C14:0)  (cytosol)
   Genes: (WP_112787914.1 and WP_143333037.1) or (WP_111951094.1 and WP_112779031.1 and WP_143333037.1)

314. B-ketoacyl synthetase (n-C16:1)
   Acetyl-CoA + 19 H+ + 7 Malonyl-CoA + 13 NADPH => 7 CO2 + 8 CoA + 6 H2O + Hexadecenoate (n-C16:1) + 13 NADP+  (cytosol)
   Genes: (WP_112787914.1 and WP_143333037.1) or (WP_111951094.1 and WP_112779031.1 and WP_143333037.1)

315. B-ketoacyl synthetase (palmitate, n-C16:0), EC 2.3.1.41, 2.3.1.85
   Acetyl-CoA + 20 H+ + 7 Malonyl-CoA + 14 NADPH => 7 CO2 + 8 CoA + 6 H2O + Hexadecanoate (n-C16:0) + 14 NADP+  (cytosol)
   Genes: (WP_112787914.1 and WP_143333037.1) or (WP_111951094.1 and WP_112779031.1 and WP_143333037.1)

316. KATp, EC 2.3.1.16
   3-Oxoacyl-CoA + CoA <=> Acetyl-CoA + Acyl-CoA  (cytosol)
   Genes: WP_143333054.1 or WP_004634944.1

317. Fatty acid synthase n C80 lumped reaction via 3-oxoacyl-[acyl-carrier-protein] reductase, EC 2.3.1.85
   Acetyl-CoA + 8 H+ + 3 Malonyl-CoA + 6 NADPH <=> 3 CO2 + 4 CoA + 2 H2O + 6 NADP+ + Octanoate (n-C8:0)  (cytosol)
   Genes: WP_004635063.1

318. Octanoate non-lipoylated apo domain ligase
   ATP + H+ + Octanoate (n-C8:0) => AMP + Octanoate (protein bound) + Diphosphate  (cytosol)
   Genes: WP_004636724.1

319. acyl-CoA:1-acyl-sn-glycerol-3-phosphate 2-O-acyltransferase
   Phosphatidate S. Aureus + CoA <=> 1-acyl-sn-glycerol 3-phosphate + Acyl-CoA  (cytosol)
   Genes: WP_004635819.1

320. Phospholipase A2 (phosphatidylglycerol, n-C18:0) (periplasm)
   H2O + Phosphatidylglycerol (dioctadecanoyl, n-C18:0) => 1-Acyl-sn-glycero-3-phosphoglycerol (n-C18:0) + H+ + Octadecanoate (n-C18:0)  (periplasm)

321. Lysophospholipase L1 (2-acylglycerophosphoglycerol, n-C18:0) (periplasm)
   1-Acyl-sn-glycero-3-phosphoglycerol (n-C18:0) + H2O => Glycerophosphoglycerol + H+ + Octadecanoate (n-C18:0)  (periplasm)

322. Sn-glycerol-3-phosphoglycerol transport via ABC system (periplasm)
   ATP [cytosol] + H2O [cytosol] + Glycerophosphoglycerol [periplasm] => ADP [cytosol] + Glycerophosphoglycerol [cytosol] + H+ [cytosol] + Phosphate [cytosol]
   Genes: WP_111951413.1 or (WP_077862859.1 and WP_111951413.1) or (WP_111951413.1 and WP_143333162.1)

323. Hexadecanoate transport via proton symport
   H+ [periplasm] + Hexadecanoate (n-C16:0) [periplasm] => H+ [cytosol] + Hexadecanoate (n-C16:0) [cytosol]

324. Phosphatidylserine syntase (n-C16:0), EC 2.7.8.8
   CDP-1,2-dihexadecanoylglycerol + L-Serine => CMP + H+ + Phosphatidylserine (dihexadecanoyl, n-C16:0)  (cytosol)

325. Phosphatidylserine decarboxylase (n-C16:0), EC 4.1.1.65
   H+ + Phosphatidylserine (dihexadecanoyl, n-C16:0) => CO2 + Phosphatidylethanolamine (dihexadecanoyl, n-C16:0)  (cytosol)

326. Phosphatidylethanolamine transport via ABC system (n-C16:0, periplasm)
   ATP [cytosol] + H2O [cytosol] + Phosphatidylethanolamine (dihexadecanoyl, n-C16:0) [cytosol] => ADP [cytosol] + H+ [cytosol] + Phosphate [cytosol] + Phosphatidylethanolamine (dihexadecanoyl, n-C16:0) [periplasm]
   Genes: WP_143333084.1 or WP_143333430.1

327. Phospholipase A1 (phosphatidylethanolamine, n-C16:0) (periplasm), EC 3.1.1.32
   H2O + Phosphatidylethanolamine (dihexadecanoyl, n-C16:0) => 2-Acyl-sn-glycero-3-phosphoethanolamine (n-C16:0) + H+ + Hexadecanoate (n-C16:0)  (periplasm)

328. 2-Acyl-sn-glycero-3-phosphoethanolamine (n-C16:0) transporter via facilitated diffusion (periplasm)
   2-Acyl-sn-glycero-3-phosphoethanolamine (n-C16:0) [periplasm] => 2-Acyl-sn-glycero-3-phosphoethanolamine (n-C16:0) [cytosol]

329. Lysophospholipase L2 (2-acylglycerophosphoethanolamine, n-C16:0), EC 3.1.1.5
   2-Acyl-sn-glycero-3-phosphoethanolamine (n-C16:0) + H2O => Sn-Glycero-3-phosphoethanolamine + H+ + Hexadecanoate (n-C16:0)  (cytosol)
   Genes: WP_143333753.1

330. Acyl-phosphate:glycerol-3-phosphate acyltransferase (C16:1)
   Glycerol 3-phosphate + Hexadecanoyl-phosphate (n-C16:1) => 1-hexadec-9-enoyl-sn-glycerol 3-phosphate + H+ + Phosphate  (cytosol)
   Genes: WP_004636169.1

331. 1-hexadec-7-enoyl-sn-glycerol 3-phosphate O-acyltransferase (n-C16:1), EC 2.3.1.51
   1-hexadec-9-enoyl-sn-glycerol 3-phosphate + Cis-hexadec-9-enoyl-[acyl-carrier protein] (n-C16:1) => Acyl carrier protein + 1,2-dihexadec-9-enoyl-sn-glycerol 3-phosphate  (cytosol)

332. CDP-diacylglycerol synthetase (n-C16:1), EC 2.7.7.41
   CTP + H+ + 1,2-dihexadec-9-enoyl-sn-glycerol 3-phosphate => CDP-1,2-dihexadec-9-enoylglycerol + Diphosphate  (cytosol)
   Genes: WP_143333477.1

333. Phosphatidylglycerol synthase (n-C16:1), EC 2.7.8.5
   CDP-1,2-dihexadec-9-enoylglycerol + Glycerol 3-phosphate => CMP + H+ + Phosphatidylglycerophosphate (dihexadec-9-enoyl, n-C16:1)  (cytosol)

334. Phosphatidylglycerophosphate transport via ABC system (n-C16:1, periplasm)
   ATP [cytosol] + H2O [cytosol] + Phosphatidylglycerophosphate (dihexadec-9-enoyl, n-C16:1) [cytosol] => ADP [cytosol] + H+ [cytosol] + Phosphate [cytosol] + Phosphatidylglycerophosphate (dihexadec-9-enoyl, n-C16:1) [periplasm]
   Genes: WP_143333084.1 or WP_143333430.1

335. Phosphatidylglycerol phosphate phosphatase (periplasm, n-C16:1), EC 3.1.3.27
   H2O + Phosphatidylglycerophosphate (dihexadec-9-enoyl, n-C16:1) => Phosphatidylglycerol (dihexadec-9-enoyl, n-C16:1) + Phosphate  (periplasm)

336. Phospholipase A1 (phosphatidylglycerol, n-C16:1) (periplasm)
   H2O + Phosphatidylglycerol (dihexadec-9-enoyl, n-C16:1) => 2-Acyl-sn-glycero-3-phosphoglycerol (n-C16:1) + H+ + Hexadecenoate (n-C16:1)  (periplasm)

337. 2-Acyl-sn-glycero-3-phosphoglycerol (n-C16:1) transporter via facilitated diffusion (periplasm)
   2-Acyl-sn-glycero-3-phosphoglycerol (n-C16:1) [periplasm] => 2-Acyl-sn-glycero-3-phosphoglycerol (n-C16:1) [cytosol]

338. Lysophospholipase L2 (2-acylglycerophosphoglycerol, n-C16:1)
   2-Acyl-sn-glycero-3-phosphoglycerol (n-C16:1) + H2O => Glycerophosphoglycerol + H+ + Hexadecenoate (n-C16:1)  (cytosol)

339. Phosphatidylglycerol phosphate phosphatase (n-C16:1), EC 3.1.3.27
   H2O + Phosphatidylglycerophosphate (dihexadec-9-enoyl, n-C16:1) => Phosphatidylglycerol (dihexadec-9-enoyl, n-C16:1) + Phosphate  (cytosol)

340. Phosphatidylglycerol transport via ABC system (n-C16:1, periplasm)
   ATP [cytosol] + H2O [cytosol] + Phosphatidylglycerol (dihexadec-9-enoyl, n-C16:1) [cytosol] => ADP [cytosol] + H+ [cytosol] + Phosphate [cytosol] + Phosphatidylglycerol (dihexadec-9-enoyl, n-C16:1) [periplasm]
   Genes: WP_143333084.1 or WP_143333430.1

341. Phosphatidate transport via ABC system (n-C16:1, periplasm)
   ATP [cytosol] + H2O [cytosol] + 1,2-dihexadec-9-enoyl-sn-glycerol 3-phosphate [cytosol] => ADP [cytosol] + H+ [cytosol] + Phosphate [cytosol] + 1,2-dihexadec-9-enoyl-sn-glycerol 3-phosphate [periplasm]
   Genes: WP_143333084.1 or WP_143333430.1

342. Phosphatidate phosphatase (periplasmic, n-C16:1)
   H2O + 1,2-dihexadec-9-enoyl-sn-glycerol 3-phosphate => 1,2-Diacyl-sn-glycerol (dihexadec-9-enoyl, n-C16:1) + Phosphate  (periplasm)

343. 1,2 diacylglycerol transport via flipping (periplasm to cytoplasm, n-C16:1)
   1,2-Diacyl-sn-glycerol (dihexadec-9-enoyl, n-C16:1) [periplasm] => 1,2-Diacyl-sn-glycerol (dihexadec-9-enoyl, n-C16:1) [cytosol]

344. Diacylglycerol kinase (n-C16:1)
   1,2-Diacyl-sn-glycerol (dihexadec-9-enoyl, n-C16:1) + ATP => ADP + H+ + 1,2-dihexadec-9-enoyl-sn-glycerol 3-phosphate  (cytosol)
   Genes: WP_111950342.1

345. Acyl-phosphate:glycerol-3-phosphate acyltransferase (C18:0)
   Glycerol 3-phosphate + Octadecanoyl-phosphate (n-C18:0) => 1-octadecanoyl-sn-glycerol 3-phosphate + H+ + Phosphate  (cytosol)
   Genes: WP_004636169.1

346. 1-octadecanoyl-sn-glycerol 3-phosphate O-acyltransferase (n-C18:0), EC 2.3.1.51
   1-octadecanoyl-sn-glycerol 3-phosphate + Octadecanoyl-ACP (n-C18:0ACP) => Acyl carrier protein + 1,2-dioctadecanoyl-sn-glycerol 3-phosphate  (cytosol)

347. CDP-diacylglycerol synthetase (n-C18:0), EC 2.7.7.41
   CTP + H+ + 1,2-dioctadecanoyl-sn-glycerol 3-phosphate => CDP-1,2-dioctadecanoylglycerol + Diphosphate  (cytosol)
   Genes: WP_143333477.1

348. Phosphatidylglycerol synthase (n-C18:0), EC 2.7.8.5
   CDP-1,2-dioctadecanoylglycerol + Glycerol 3-phosphate => CMP + H+ + Phosphatidylglycerophosphate (dioctadecanoyl, n-C18:0)  (cytosol)

349. Phosphatidylglycerophosphate transport via ABC system (n-C18:0, periplasm)
   ATP [cytosol] + H2O [cytosol] + Phosphatidylglycerophosphate (dioctadecanoyl, n-C18:0) [cytosol] => ADP [cytosol] + H+ [cytosol] + Phosphate [cytosol] + Phosphatidylglycerophosphate (dioctadecanoyl, n-C18:0) [periplasm]
   Genes: WP_143333084.1 or WP_143333430.1

350. Phosphatidylglycerol phosphate phosphatase (periplasm, n-C18:0), EC 3.1.3.27
   H2O + Phosphatidylglycerophosphate (dioctadecanoyl, n-C18:0) => Phosphatidylglycerol (dioctadecanoyl, n-C18:0) + Phosphate  (periplasm)

351. Phosphatidylserine syntase (n-C18:0), EC 2.7.8.8
   CDP-1,2-dioctadecanoylglycerol + L-Serine => CMP + H+ + Phosphatidylserine (dioctadecanoyl, n-C18:0)  (cytosol)

352. Phosphatidylserine decarboxylase (n-C18:0), EC 4.1.1.65
   H+ + Phosphatidylserine (dioctadecanoyl, n-C18:0) => CO2 + Phosphatidylethanolamine (dioctadecanoyl, n-C18:0)  (cytosol)

353. Phosphatidylethanolamine transport via ABC system (n-C18:0, periplasm)
   ATP [cytosol] + H2O [cytosol] + Phosphatidylethanolamine (dioctadecanoyl, n-C18:0) [cytosol] => ADP [cytosol] + H+ [cytosol] + Phosphate [cytosol] + Phosphatidylethanolamine (dioctadecanoyl, n-C18:0) [periplasm]
   Genes: WP_143333084.1 or WP_143333430.1

354. Phospholipase A1 (phosphatidylethanolamine, n-C18:0) (periplasm), EC 3.1.1.32
   H2O + Phosphatidylethanolamine (dioctadecanoyl, n-C18:0) => 2-Acyl-sn-glycero-3-phosphoethanolamine (n-C18:0) + H+ + Octadecanoate (n-C18:0)  (periplasm)

355. 2-Acyl-sn-glycero-3-phosphoethanolamine (n-C18:0) transporter via facilitated diffusion (periplasm)
   2-Acyl-sn-glycero-3-phosphoethanolamine (n-C18:0) [periplasm] => 2-Acyl-sn-glycero-3-phosphoethanolamine (n-C18:0) [cytosol]

356. Lysophospholipase L2 (2-acylglycerophosphoethanolamine, n-C18:0), EC 3.1.1.5
   2-Acyl-sn-glycero-3-phosphoethanolamine (n-C18:0) + H2O => Sn-Glycero-3-phosphoethanolamine + H+ + Octadecanoate (n-C18:0)  (cytosol)
   Genes: WP_143333753.1

357. Phosphatidate transport via ABC system (n-C18:0, periplasm)
   ATP [cytosol] + H2O [cytosol] + 1,2-dioctadecanoyl-sn-glycerol 3-phosphate [cytosol] => ADP [cytosol] + H+ [cytosol] + Phosphate [cytosol] + 1,2-dioctadecanoyl-sn-glycerol 3-phosphate [periplasm]
   Genes: WP_143333084.1 or WP_143333430.1

358. Phosphatidate phosphatase (periplasmic, n-C18:0)
   H2O + 1,2-dioctadecanoyl-sn-glycerol 3-phosphate => 1,2-Diacyl-sn-glycerol (dioctadecanoyl, n-C18:0) + Phosphate  (periplasm)

359. 1,2 diacylglycerol transport via flipping (periplasm to cytoplasm, n-C18:0)
   1,2-Diacyl-sn-glycerol (dioctadecanoyl, n-C18:0) [periplasm] => 1,2-Diacyl-sn-glycerol (dioctadecanoyl, n-C18:0) [cytosol]

360. Diacylglycerol kinase (n-C18:0)
   1,2-Diacyl-sn-glycerol (dioctadecanoyl, n-C18:0) + ATP => ADP + H+ + 1,2-dioctadecanoyl-sn-glycerol 3-phosphate  (cytosol)
   Genes: WP_111950342.1

361. Acyl-phosphate:glycerol-3-phosphate acyltransferase (C18:1)
   Glycerol 3-phosphate + Octadecanoyl-phosphate (n-C18:1) => 1-octadec-11-enoyl-sn-glycerol 3-phosphate + H+ + Phosphate  (cytosol)
   Genes: WP_004636169.1

362. Glycerol-3-phosphate acyltransferase (C12:0), EC 2.3.1.15
   Dodecanoyl-ACP (n-C12:0ACP) + Glycerol 3-phosphate => 1-dodecanoyl-sn-glycerol 3-phosphate + Acyl carrier protein  (cytosol)
   Genes: WP_004636558.1 or WP_143333292.1

363. Glycerol-3-phosphate acyltransferase (C14:0), EC 2.3.1.15
   Glycerol 3-phosphate + Myristoyl-ACP (n-C14:0ACP) => 1-tetradecanoyl-sn-glycerol 3-phosphate + Acyl carrier protein  (cytosol)
   Genes: WP_004636558.1 or WP_143333292.1

364. Glycerol-3-phosphate acyltransferase (C14:1), EC 2.3.1.15
   Glycerol 3-phosphate + Cis-tetradec-7-enoyl-[acyl-carrier protein] (n-C14:1) => 1-tetradec-7-enoyl-sn-glycerol 3-phosphate + Acyl carrier protein  (cytosol)
   Genes: WP_004636558.1

365. Glycerol-3-phosphate acyltransferase (C16:0), EC 2.3.1.15
   Glycerol 3-phosphate + Palmitoyl-ACP (n-C16:0ACP) => 1-hexadecanoyl-sn-glycerol 3-phosphate + Acyl carrier protein  (cytosol)
   Genes: WP_004636169.1 or WP_004636558.1 or WP_143333292.1

366. Glycerol-3-phosphate acyltransferase (C16:1), EC 2.3.1.15
   Glycerol 3-phosphate + Cis-hexadec-9-enoyl-[acyl-carrier protein] (n-C16:1) => 1-hexadec-9-enoyl-sn-glycerol 3-phosphate + Acyl carrier protein  (cytosol)
   Genes: WP_004636169.1 or WP_004636558.1 or WP_143333292.1

367. Glycerol-3-phosphate acyltransferase (C18:0), EC 2.3.1.15
   Glycerol 3-phosphate + Octadecanoyl-ACP (n-C18:0ACP) => 1-octadecanoyl-sn-glycerol 3-phosphate + Acyl carrier protein  (cytosol)
   Genes: WP_004636169.1 or WP_004636558.1 or WP_143333292.1

368. Glycerol-3-phosphate acyltransferase (C18:1), EC 2.3.1.15
   Glycerol 3-phosphate + Cis-octadec-11-enoyl-[acyl-carrier protein] (n-C18:1) => 1-octadec-11-enoyl-sn-glycerol 3-phosphate + Acyl carrier protein  (cytosol)
   Genes: WP_004636169.1 or WP_004636558.1 or WP_143333292.1

369. Glycerol 3 phosphate dehydrogenase  menaquinone 7
   Glycerol 3-phosphate + Menaquinone 7 => Dihydroxyacetone phosphate + Menaquinol 7  (cytosol)
   Genes: WP_143333251.1

370. Nitrate reductase
   2 H+ [cytosol] + Nitrate [cytosol] + Menaquinol 7 [cytosol] => H2O [cytosol] + Nitrite [cytosol] + 2 H+ [extracellular space] + Menaquinone 7 [cytosol]

371. Nitrite transport in via proton symport, reversible
   H+ [extracellular space] + Nitrite [extracellular space] <=> H+ [cytosol] + Nitrite [cytosol]
   Genes: WP_142970611.1

372. Nitrite transport in via proton symport, reversible (periplasm)
   H+ [periplasm] + Nitrite [periplasm] <=> H+ [cytosol] + Nitrite [cytosol]

373. Glycerol-3-phosphate dehydrogenase (ubiquinone-8)
   Glycerol 3-phosphate + Ubiquinone-8 => Dihydroxyacetone phosphate + Ubiquinol-8  (cytosol)
   Genes: WP_143333251.1

374. Glycerol-3-phosphate dehydrogenase (menaquinone-8)
   Glycerol 3-phosphate + Menaquinone 8 => Dihydroxyacetone phosphate + Menaquinol 8  (cytosol)
   Genes: WP_143333251.1

375. CYTBD2
   2 H+ [cytosol] + Menaquinol 8 [cytosol] + 0.5 O2 [cytosol] => H2O [cytosol] + Menaquinone 8 [cytosol] + 2 H+ [extracellular space]

376. NADH dehydrogenase (menaquinone-8 & 0 protons)
   H+ + Menaquinone 8 + NADH => Menaquinol 8 + NAD+  (cytosol)
   Genes: WP_143333519.1

377. NADH dehydrogenase (menaquinone-8 & 3 protons) (periplasm), EC 1.6.5.3
   4 H+ [cytosol] + Menaquinone 8 [cytosol] + NADH [cytosol] => Menaquinol 8 [cytosol] + NAD+ [cytosol] + 3 H+ [periplasm]
   Genes: WP_143333519.1

378. NADH dehydrogenase (menaquinone-8 & 2 protons), EC 1.6.5.3
   3 H+ [cytosol] + Menaquinone 8 [cytosol] + NADH [cytosol] => Menaquinol 8 [cytosol] + NAD+ [cytosol] + 2 H+ [extracellular space]
   Genes: WP_143333519.1

379. NADPH Quinone Reductase (Menaquinone-8)
   H+ + Menaquinone 8 + NADPH => Menaquinol 8 + NADP+  (cytosol)
   Genes: WP_143333093.1

380. Glycerol-3-phosphate dehydrogenase (demethylmenaquinone-8), EC 1.1.99.5
   2-Demethylmenaquinone 8 + Glycerol 3-phosphate => 2-Demethylmenaquinol 8 + Dihydroxyacetone phosphate  (cytosol)
   Genes: WP_143333251.1

381. S-adenosylmethione:2-demthylmenaquinole methyltransferase (menaquinone 8), EC 2.1.1.163
   2-Demethylmenaquinol 8 + S-Adenosyl-L-methionine => S-Adenosyl-L-homocysteine + H+ + Menaquinol 8  (cytosol)

382. Dimethyl sulfoxide reductase (Demethylmenaquinol 8)
   2-Demethylmenaquinol 8 [cytosol] + Dimethyl sulfoxide [extracellular space] => 2-Demethylmenaquinone 8 [cytosol] + Dimethyl sulfide [extracellular space] + H2O [extracellular space]

383. NADH dehydrogenase (demethylmenaquinone-8 & 2.8 protons), EC 1.6.5.3
   2-Demethylmenaquinone 8 [cytosol] + 3.8 H+ [cytosol] + NADH [cytosol] => 2-Demethylmenaquinol 8 [cytosol] + NAD+ [cytosol] + 2.8 H+ [extracellular space]
   Genes: WP_143333519.1

384. Tetrathionate Dehydrogenase Demethylmenaquinol 8 periplasm
   2-Demethylmenaquinol 8 [cytosol] + Tetrathionate [periplasm] => 2-Demethylmenaquinone 8 [cytosol] + 2 H+ [periplasm] + 2 Thiosulfate [periplasm]

385. NADH dehydrogenase (demethylmenaquinone-8 & 0 protons)
   2-Demethylmenaquinone 8 + H+ + NADH => 2-Demethylmenaquinol 8 + NAD+  (cytosol)
   Genes: WP_143333519.1

386. NADPH Quinone Reductase (2-Demethylmenaquinone-8)
   2-Demethylmenaquinone 8 + H+ + NADPH => 2-Demethylmenaquinol 8 + NADP+  (cytosol)
   Genes: WP_143333093.1

387. Thiosulfate transport via ABC system (periplasm), EC 3.6.3.25
   ATP [cytosol] + H2O [cytosol] + Thiosulfate [periplasm] => ADP [cytosol] + H+ [cytosol] + Phosphate [cytosol] + Thiosulfate [cytosol]
   Genes: WP_077862206.1 or WP_111950235.1 or WP_143333338.1

388. CDP-diacylglycerol:sn-glycerol-3-phosphate 3-phosphatidyltransferase
   CDP diacylglycerol (homo sapiens) + Glycerol 3-phosphate <=> CDP diacylglycerol (homo sapiens) + CMP + H+  (cytosol)
   Genes: WP_003688037.1

389. Fatty-acid-CoA ligase (octadecenoate transport via vectoral Co-A coupling)
   ATP [cytosol] + CoA [cytosol] + H+ [periplasm] + Octadecenoate (n-C18:1) [periplasm] => AMP [cytosol] + H+ [cytosol] + Octadecenoyl-CoA (n-C18:1CoA) [cytosol] + Diphosphate [cytosol]
   Genes: WP_112778780.1

390. Octadecenoate transport via proton symport
   H+ [periplasm] + Octadecenoate (n-C18:1) [periplasm] => H+ [cytosol] + Octadecenoate (n-C18:1) [cytosol]

391. Phosphatidylserine syntase (n-C18:1), EC 2.7.8.8
   CDP-1,2-dioctadec-11-enoylglycerol + L-Serine => CMP + H+ + Phosphatidylserine (dioctadec-11-enoyl, n-C18:1)  (cytosol)

392. Phosphatidylserine decarboxylase (n-C18:1), EC 4.1.1.65
   H+ + Phosphatidylserine (dioctadec-11-enoyl, n-C18:1) => CO2 + Phosphatidylethanolamine (dioctadec-11-enoyl, n-C18:1)  (cytosol)

393. Phosphatidylethanolamine transport via ABC system (n-C18:1, periplasm)
   ATP [cytosol] + H2O [cytosol] + Phosphatidylethanolamine (dioctadec-11-enoyl, n-C18:1) [cytosol] => ADP [cytosol] + H+ [cytosol] + Phosphate [cytosol] + Phosphatidylethanolamine (dioctadec-11-enoyl, n-C18:1) [periplasm]
   Genes: WP_143333084.1 or WP_143333430.1

394. Phosphatidate transport via ABC system (n-C18:1, periplasm)
   ATP [cytosol] + H2O [cytosol] + 1,2-dioctadec-11-enoyl-sn-glycerol 3-phosphate [cytosol] => ADP [cytosol] + H+ [cytosol] + Phosphate [cytosol] + 1,2-dioctadec-11-enoyl-sn-glycerol 3-phosphate [periplasm]
   Genes: WP_143333084.1 or WP_143333430.1

395. Phospholipase A2 (phosphatidate, n-C18:1) (periplasm)
   H2O + 1,2-dioctadec-11-enoyl-sn-glycerol 3-phosphate => 1-octadec-11-enoyl-sn-glycerol 3-phosphate + H+ + Octadecenoate (n-C18:1)  (periplasm)

396. Lysophospholipase L1 (2-acylglycerophosphotidate, n-C18:1) (periplasm)
   1-octadec-11-enoyl-sn-glycerol 3-phosphate + H2O => Glycerol 3-phosphate + H+ + Octadecenoate (n-C18:1)  (periplasm)

397. Sn-Glycerol 3-phosphate transport via ABC system (periplasm), EC 3.6.3.20
   ATP [cytosol] + H2O [cytosol] + Glycerol 3-phosphate [periplasm] => ADP [cytosol] + Glycerol 3-phosphate [cytosol] + H+ [cytosol] + Phosphate [cytosol]
   Genes: WP_111951413.1 or (WP_077862859.1 and WP_111951413.1) or (WP_111951413.1 and WP_143333162.1)

398. Phosphoethanolamine lipid A transport via ABC system (periplasm to extracellular)
   ATP [cytosol] + H2O [cytosol] + Phosphoethanolamine KDO(2)-lipid (A) [periplasm] => ADP [cytosol] + H+ [cytosol] + Phosphate [cytosol] + Phosphoethanolamine KDO(2)-lipid (A) [extracellular space]
   Genes: WP_112779321.1

399. Fatty acid biosynthesis (n-C14:0)
   Dodecanoyl-ACP (n-C12:0ACP) + 3 H+ + Malonyl-[acyl-carrier protein] + 2 NADPH => Acyl carrier protein + CO2 + H2O + Myristoyl-ACP (n-C14:0ACP) + 2 NADP+  (cytosol)
   Genes: WP_143333864.1 or (WP_143332978.1 and WP_143333864.1)

400. Acyl-(acyl carrier protein):phosphate acyltransferase (C14:0)
   H+ + Myristoyl-ACP (n-C14:0ACP) + Phosphate => Acyl carrier protein + Tetradecanoyl-phosphate (n-C14:0)  (cytosol)
   Genes: WP_004636558.1 or WP_143333292.1

401. Acylphosphatase (C14:0)
   H2O + Tetradecanoyl-phosphate (n-C14:0) => 2 H+ + Phosphate + Tetradecanoate (n-C14:0)  (cytosol)
   Genes: WP_112791200.1

402. Endotoxin Synthesis (myristoyl transferase)
   KDO(2)-lipid IV(A) with palmitoleoyl + Myristoyl-ACP (n-C14:0ACP) => Acyl carrier protein + Cold adapted KDO(2)-lipid (A)  (cytosol)

403. Lipid (cold) A transport via ABC system (periplasm)
   ATP [cytosol] + H2O [cytosol] + Cold adapted KDO(2)-lipid (A) [cytosol] => ADP [cytosol] + H+ [cytosol] + Phosphate [cytosol] + Cold adapted KDO(2)-lipid (A) [periplasm]
   Genes: WP_143333430.1

404. Cold lipid A transport via ABC system (periplasm to extracellular)
   ATP [cytosol] + H2O [cytosol] + Cold adapted KDO(2)-lipid (A) [periplasm] => ADP [cytosol] + H+ [cytosol] + Phosphate [cytosol] + Cold adapted KDO(2)-lipid (A) [extracellular space]
   Genes: WP_112779321.1

405. Fatty acid biosynthesis (n-C16:0)
   3 H+ + Malonyl-[acyl-carrier protein] + Myristoyl-ACP (n-C14:0ACP) + 2 NADPH => Acyl carrier protein + CO2 + H2O + 2 NADP+ + Palmitoyl-ACP (n-C16:0ACP)  (cytosol)
   Genes: WP_143333864.1 or (WP_143332978.1 and WP_143333864.1)

406. Acyl-(acyl carrier protein):phosphate acyltransferase (C16:0)
   H+ + Palmitoyl-ACP (n-C16:0ACP) + Phosphate => Acyl carrier protein + Hexadecanoyl-phosphate (n-C16:0)  (cytosol)
   Genes: WP_004636558.1 or WP_143333292.1

407. Acylphosphatase (C16:0)
   H2O + Hexadecanoyl-phosphate (n-C16:0) => 2 H+ + Hexadecanoate (n-C16:0) + Phosphate  (cytosol)
   Genes: WP_112791200.1

408. Fatty acid biosynthesis (n-C18:0)
   3 H+ + Malonyl-[acyl-carrier protein] + 2 NADPH + Palmitoyl-ACP (n-C16:0ACP) => Acyl carrier protein + CO2 + H2O + 2 NADP+ + Octadecanoyl-ACP (n-C18:0ACP)  (cytosol)
   Genes: WP_143333864.1 or (WP_143332978.1 and WP_143333864.1)

409. Fatty acid biosynthesis (n-C20:0)
   3 H+ + Malonyl-[acyl-carrier protein] + 2 NADPH + Octadecanoyl-ACP (n-C18:0ACP) => Acyl carrier protein + CO2 + H2O + 2 NADP+ + Eicosanoyl-ACP (n-C20:0)  (cytosol)
   Genes: WP_143333864.1 or (WP_143332978.1 and WP_143333864.1)

410. PREPTHS
   14 H+ + 2 Malonyl-CoA + 2 (S)-Methylmalonyl-CoA + 10 NADPH + Eicosanoyl-ACP (n-C20:0) => 2 CO2 + 4 CoA + 5 H2O + 10 NADP+ + Phthiocerol precursor bound ACP  (cytosol)

411. PREPHACPH
   H2O + Phthiocerol precursor bound ACP => Acyl carrier protein + H+ + Phthiocerol precursor  (cytosol)

412. PHTHDLS
   H+ + Phthiocerol precursor => CO2 + Phthiodolone  (cytosol)

413. PHTHS
   S-Adenosyl-L-methionine + NADPH + Phthiodolone => S-Adenosyl-L-homocysteine + NADP+ + Phthiocerol A  (cytosol)